GFER (growth factor, augmenter of liver regeneration)
Signalling relations curated in SPIKE. Organism: Homo sapiens.

Interacts with: COPS2 [PMID 15304329]; GPS1 [PMID 15304329]; ASCC2 (IP) [PMID 16169070]; COPS5 (IP) [PMID 15304329, 16713569]; COPS8 [PMID 15304329]